Text mining of the figure suggests these Homo sapiens genes: PRKAB1, FAS, PRKAA2, HMGCR, SREBF2, PRKAG1, PRKAG3, PRKAB2, SREBF1, BCL2A1, PRKAA1, PRKAG2

Caption: A simplified schematic of cholesterol and lipid synthesis including major regulatory elements and feedback points. Pathway members are in black, enzymes in red, transcription factors in blue, and hormones in green. Both cholesterol and lipid synthesis are regulated by AMPK and downstream factors including the ACCs and SREBPs. Cholesterol itself is part of a negative feedback mechanism that adjusts levels of the rate limiting enzymes HMGCR and SQLE. Lipid synthesis is regulated in part by the accumulation of lipids in adipocytes, which produce adipokines, such as leptin and adiponectin. In turn, these adipokines are known to regulate AMPK levels.
Paper: A protocol for evaluation of Rett Syndrome symptom improvement by metabolic modulators in Mecp2-mutant mice. Christie M Buchovecky, et al. Curr Protoc Mouse Biol. 2013;2013:10.1002/9780470942390.mo130157. PMC4261228, Figure 1
Pathway figure: Simplified schematic of cholesterol and lipid synthesis including major regulatory elements and feedback points
